Inhibition of innate immunity by arenavirus NP and Z
Inhibition of Innate Immune Responses Is Key to Pathogenesis by Arenaviruses. Bjoern Meyer, et al. J Virol. 2016 Apr 15;90(8):3810-3818. PMC4810556, FIG 1

Inhibition of innate immunity by arenavirus NP and Z. (A) Diagram of the type I interferon (IFN) induction and signaling pathways that play important roles as part of innate immunity against arenavirus infection. The IFN induction pathway triggered by RIG-I and MDA5 (collectively known as the RIG-I-like receptors or RLRs) is an important viral-defense pathway against arenaviruses. This RLR pathway can be blocked by arenavirus Z protein when it binds directly to RIG-I and MDA-5 and prevents the activation of the mitochondrial antiviral signaling (MAVS) protein. The action of NP in this pathway is more complex, as it exerts important effects at multiple steps. It is thought that the exoribonuclease function of NP can destroy pathogen-associated molecular pattern (PAMP) RNAs to blunt RIG-I and MDA-5 activation. At the same time, NP might be able to bind directly to RIG-I to prevent its activation. It can also bind to IKKε and prevent the activation of the IFN-responsive factor IRF3. NP is also capable of blocking NF-κB activation, a pathway that is thought to be activated by arenavirus glycoprotein GP via the Toll-like receptors (TLRs). Mouse experiments have also shown that arenaviruses can interfere with the p65 subunit of NF-κB, as well as STAT2, via an unknown mechanism.

Candidate Homo sapiens genes, from OCR of the figure and alias matching: IFNG, TLR2, IFNAR1, IFNGR2, TLR1, TLR6, IFNAR2, TYK2, JAK1, JAK2, MAL, MYD88, TRAF6, IRF9, MAVS, TRAF3, IRF7, IRF3, IRAK1, STAT2, STAT1
